Calcium, Dietary
Rattus norvegicus, Comparative Toxicogenomics Database, MeSH D002136

Calcium, Dietary results in increased expression of mRNA:
- Clca1, Mptx1 (PMID 15539406)

Calcium, Dietary results in decreased expression of mRNA:
- Fabp2 (PMID 15539406)

Interactions in context:
- [Heme co-treated with Calcium, Dietary] results in increased expression of CAR1 mRNA (PMID 15539406)
- [Heme co-treated with Calcium, Dietary] results in decreased expression of CEL mRNA (PMID 15539406)
- [Heme co-treated with Calcium, Dietary] results in increased expression of FABP2 mRNA (PMID 15539406)
- Calcium, Dietary inhibits the reaction [Heme results in decreased expression of MPTX1 mRNA] (PMID 15539406)
